# N1a-N1x:*-C5x:C1c-C1y; N1a-N1x:*-C5x:C1c-C1y
KEGG reaction class RC00868 (atom-type changes at the reaction centre, the different atoms and the matched atoms)

Substrate-product pairs:
  7,8-Diaminononanoate / Dethiobiotin

Reactions:
  ATP + 7,8-Diaminononanoate + CO2 <=> ADP + Orthophosphate + Dethiobiotin (R03182)

Pathways:
  Biotin metabolism (rn00780)
  Metabolic pathways (rn01100)
  Biosynthesis of cofactors (rn01240)

Orthologs:
  dethiobiotin synthetase [EC:6.3.3.3] (K01935)
  bifunctional dethiobiotin synthetase / spermidine---8-amino-7-oxononanoate transaminase [EC:6.3.3.3 2.6.1.127] (K19562)
